RHEA:53676: 2-(5Z,8Z,11Z,14Z)-eicosatetraenoyl-sn-glycero-3-phosphocholine + AH2 + O2 = 2-[(11R)-hydroxy-(5Z,8Z,12E,14Z)-eicosatetraenoyl]-sn-glycero-3-phosphocholine + A + H2O

Left side:
- 2-(5Z,8Z,11Z,14Z)-eicosatetraenoyl-sn-glycero-3-phosphocholine [2-arachidonoyl-sn-glycero-3-phosphocholine]: CHEBI:76079; formula C28H50NO7P, charge 0; SMILES CCCCC/C=C\C/C=C\C/C=C\C/C=C\CCCC(=O)O[C@H](CO)COP(=O)([O-])OCC[N+](C)(C)C
- AH2 [hydrogen donor]: CHEBI:17499; formula H2R, charge 0; SMILES [H]*[H]
- O2 [dioxygen]: CHEBI:15379; formula O2, charge 0; SMILES O=O
Right side:
- 2-[(11R)-hydroxy-(5Z,8Z,12E,14Z)-eicosatetraenoyl]-sn-glycero-3-phosphocholine [2-[(11R)-hydroxy-(5Z,8Z,12E,14Z)-icosatetraenoyl]-sn-glycero-3-phosphocholine]: CHEBI:137582; formula C28H50NO8P, charge 0; SMILES CCCCC/C=C\C=C\[C@H](O)C/C=C\C/C=C\CCCC(=O)O[C@H](CO)COP(=O)([O-])OCC[N+](C)(C)C
- A [hydrogen acceptor]: CHEBI:13193; formula R, charge 0; SMILES *
- H2O [water]: CHEBI:15377; formula H2O, charge 0; SMILES O
Reaction SMILES (left to right): CCCCC/C=C\C/C=C\C/C=C\C/C=C\CCCC(=O)O[C@H](CO)COP(=O)([O-])OCC[N+](C)(C)C.[H]*[H].O=O>>CCCCC/C=C\C=C\[C@H](O)C/C=C\C/C=C\CCCC(=O)O[C@H](CO)COP(=O)([O-])OCC[N+](C)(C)C.*.[H]O[H]
Status: approved, chemically balanced.

Enzymes curated in Swiss-Prot (9 proteins, 9 organisms):
- Homo sapiens (Human): PTGS2, Prostaglandin G/H synthase 2 (P35354; physiological direction left-to-right; experimental; PMID:27642067)
- Bos taurus (Bovine): PTGS2, Prostaglandin G/H synthase 2 (O62698; physiological direction left-to-right; by similarity)
- Cavia porcellus (Guinea pig): PTGS2, Prostaglandin G/H synthase 2 (P70682; physiological direction left-to-right; by similarity)
- Equus caballus (Horse): PTGS2, Prostaglandin G/H synthase 2 (O19183; physiological direction left-to-right; by similarity)
- Mus musculus (Mouse): Ptgs2, Prostaglandin G/H synthase 2 (Q05769; physiological direction left-to-right; by similarity)
- Neogale vison (American mink) (Mustela vison): PTGS2, Prostaglandin G/H synthase 2 (O62725; physiological direction left-to-right; by similarity)
- Oryctolagus cuniculus (Rabbit): PTGS2, Prostaglandin G/H synthase 2 (O02768; physiological direction left-to-right; by similarity)
- Ovis aries (Sheep): PTGS2, Prostaglandin G/H synthase 2 (P79208; physiological direction left-to-right; by similarity)
- Rattus norvegicus (Rat): Ptgs2, Prostaglandin G/H synthase 2 (P35355; physiological direction left-to-right; by similarity)

Literature: PMID:27642067
